Ixabepilone Drug Metabolism Action Pathway (PW145595)

Organism: Homo sapiens
Category: Drug Action

Compounds and other labels in the diagram:
Ixabepilone